# LAIR1 (leukocyte associated immunoglobulin like receptor 1)

Organism: Homo sapiens
Source: PhosphoSitePlus regulatory sites

Modified sites with a known effect (2):
- Y251 phosphorylation: GSSQEVTyAQLDHWA | function: molecular association, regulation | process: signaling pathway regulation | protein binding: CSK (induced); SHP-1 (induced) | note: TCR signaling/suppression of TCR signaling | PMID 10764762; 31932281
- Y281 phosphorylation: PMAESITyAAVARH_ | function: molecular association, regulation | protein binding: SHP-1 (induced) | PMID 10764762

Protein type: Membrane protein, integral; Receptor, misc.
UniProt: Q6GTX8
